UFA synthesis in E
Escherichia coli Unsaturated Fatty Acid Synthesis. Youjun Feng, et al. J Biol Chem. 2009 Oct 23;284(43):29526-29535. PMC2785586, F1

UFA synthesis in E. coli. Panel A shows the reactions catalyzed by FabA and the proposed step catalyzed by FabB. Panel B shows the carbon flow in the UFA pathway. The arrows between each intermediate denote in order the 3-ketoacyl-ACP synthase (fabB or FabF), 3-ketoacyl-ACP reductase (FabG), the 3-hydroxyacyl-ACP dehydratase (FabZ), and the enoyl-ACP reductase (FabI). The first and last arrows denote irreversible reactions. The 3-ketoacyl-ACP synthase is truly irreversible due to decarboxylation, whereas FabI is reversible but the equilibrium lies very strongly in favor of reduction of the trans-2 double bond (). The FabG and FabZ reactions are freely reversible ().
